Ligand: triple modulator 10 [PMID: 29878767]
Type: synthetic organic

Targets:
1. CysLT1 receptor [CYSLTR1] (antagonist; pA2 8.7; human; PMID 29878767)
2. epoxide hydrolase 2 [EPHX2] (inhibitor, inhibition; pIC50 7.4; human; PMID 29878767)
3. Peroxisome proliferator-activated receptor-γ [PPARG] (agonist, partial agonist; pEC50 6.5; human; PMID 29878767)